Ptgfr (MGI:MGI:97796)
GO-CAM causal activity model. Organism: Mus musculus.

Annotated activities:
- Ptgfr acts causally upstream of or within negative regulation of apoptotic process [mutant phenotype: PMID 12606450]
- Ptgfr acts causally upstream of or within response to lipopolysaccharide [mutant phenotype: PMID 15834430]